# Magnoloside A
KEGG compound C17678

## Properties
Formula: C29H36O15
Exact mass: 624.2054
Mol weight: 624.5871

## Cross-references
PubChem: 96024020
ChEBI: 81268
NIKKAJI: J2.151.053J
